Type: synthetic organic

Targets:
- NIMA related kinase 2 [NEK2] (inhibitor, inhibition; pIC50 7.7; human; PMID 19237286)
- polo like kinase 1 [PLK1] (inhibitor, inhibition; pIC50 8.7; human; PMID 19237286)

Ligand: GSK579289A